A compound

Properties
  Formula: C15H22N2O18P2
  Exact mass: 580.0343
  Mol weight: 580.28

Reactions
  UDP-glucose + H2O + 2 NAD+ <=> this compound + 2 NADH + 2 H+ (R00286, EC 1.1.1.22)
  UTP + D-Glucuronate 1-phosphate <=> Diphosphate + this compound (R01381, EC 2.7.7.44, 2.7.7.64)
  this compound + ROH <=> UDP + beta-D-Glucuronoside (R01383, EC 2.4.1.17)
  this compound <=> UDP-D-xylose + CO2 (R01384, EC 4.1.1.35)
  this compound <=> UDP-D-galacturonate (R01385, EC 5.1.3.6)
  this compound <=> UDP-apiose + CO2 (R01386)
  this compound <=> UDP-L-iduronate (R01387, EC 5.1.3.-)
  Estrone + this compound <=> Estrone glucuronide + UDP (R02358, EC 2.4.1.17)
  2 this compound + Bilirubin <=> 2 UDP + Bilirubin beta-diglucuronide (R02389, EC 2.4.1.17)
  Androsterone + this compound <=> Androsterone glucuronide + UDP (R02478, EC 2.4.1.17)
  Testosterone + this compound <=> Testosterone glucuronide + UDP (R02502, EC 2.4.1.17)
  Retinoate + this compound <=> all-trans-Retinoyl-beta-glucuronide + UDP (R02902, EC 2.4.1.17)
  Estradiol-17beta + this compound <=> Estradiol-17beta 3-glucuronide + UDP (R03091, EC 2.4.1.17)
  this compound + Luteolin <=> UDP + Luteolin 7-O-glucuronide (R03589, EC 2.4.1.189)
  Etiocholanolone + this compound <=> Etiocholan-3alpha-ol-17-one 3-glucuronide + UDP (R04352, EC 2.4.1.17)
  2-Methoxyestrone + this compound <=> 2-Methoxyestrone 3-glucuronide + UDP (R04353, EC 2.4.1.17)
  2-Methoxy-17beta-estradiol + this compound <=> 2-Methoxy-estradiol-17beta 3-glucuronide + UDP (R04354, EC 2.4.1.17)
  this compound + 3-beta-D-Galactosyl-4-beta-D-galactosyl-O-beta-D-xylosylprotein <=> UDP + 3-beta-D-Glucuronosyl-3-beta-D-galactosyl-4-beta-D-galactosyl-O-beta-D-xylosylprotein (R04607, EC 2.4.1.135)
  this compound + Estriol <=> UDP + 16-Glucuronide-estriol (R04683, EC 2.4.1.17)
  n UDP-N-acetyl-alpha-D-glucosamine + n UDP-glucuronate <=> Hyaluronate + 2n UDP (R05327, EC 2.4.1.212)
  Luteolin 7-O-glucuronide + this compound <=> Luteolin 7-O-[beta-D-glucuronosyl-(1->2)-beta-D-glucuronide] + UDP (R06827, EC 2.4.1.190)
  Luteolin 7-O-[beta-D-glucuronosyl-(1->2)-beta-D-glucuronide] + this compound <=> Luteolin 7-O-[beta-D-glucuronosyl-(1->2)-beta-D-glucuronide]-4'-O-beta-D-glucuronide + UDP (R06828, EC 2.4.1.191)
  Trichloroethanol + this compound <=> Trichloroethanol glucuronide + UDP (R07106, EC 2.4.1.17)
  this compound + N-Acetyl-alpha-D-glucosaminyl-(1->4)-beta-D-glucuronosylproteoglycan <=> UDP + beta-D-Glucuronosyl-(1->4)-N-acetyl-alpha-D-glucosaminyl-(1->4)-beta-D-glucuronosylproteoglycan (R07335, EC 2.4.1.225)
  this compound + N-Acetyl-beta-D-galactosaminyl-(1->4)-beta-D-glucuronosylproteoglycan <=> UDP + beta-D-Glucuronosyl-(1->3)-N-acetyl-beta-D-galactosaminyl-(1->4)-beta-D-glucuronosylproteoglycan (R07336, EC 2.4.1.226)
  this compound + NAD+ <=> UDP-L-Ara4O + CO2 + NADH + H+ (R07658, EC 1.1.1.305)
  Cyanidin 3-O-(6-O-malonyl-beta-D-glucoside) + this compound <=> Cyanidin-3-O-(6''-O-malonyl-2''-O-glucuronyl)glucoside + UDP (R07932, EC 2.4.1.254)
  SN-38 + this compound <=> SN38 glucuronide + UDP (R08259, EC 2.4.1.17)
  this compound + Codeine <=> UDP + Codeine-6-glucuronide (R08261, EC 2.4.1.17)
  Morphine + this compound <=> Morphine-3-glucuronide + UDP (R08262, EC 2.4.1.17)
  Morphine + this compound <=> Morphine-6-glucuronide + UDP (R08263, EC 2.4.1.17)
  this compound + H2O <=> UDP + D-Glucuronate (R08615, EC 2.4.1.17)
  cyclo-Dopa 5-O-glucoside + this compound <=> cyclo-Dopa-glucuronylglucoside + UDP (R08817, EC 2.4.1.-)
  Betanin + this compound <=> Amaranthin + UDP (R08824, EC 2.4.1.-)
  4-(Methylnitrosamino)-1-(3-pyridyl)-1-butanol + this compound <=> 4-(Methylnitrosamino)-1-(3-pyridyl)-1-butanol glucuronide + UDP (R09426, EC 2.4.1.17)
  4-(Methylnitrosamino)-1-(3-pyridyl)-1-butanol + this compound <=> NNAL-N-glucuronide + UDP (R09427, EC 2.4.1.17)
  this compound + Acceptor <=> UDP + Acceptor beta-D-glucuronoside (R09428, EC 2.4.1.17)
  this compound + Baicalein <=> UDP + Baicalin (R09529, EC 2.4.1.253)
  this compound + Cyanidin 3-O-glucoside <=> UDP + Cyanidin 3-O-(2-O-beta-D-glucuronosyl)-beta-D-glucoside (R09635, EC 2.4.1.254)
  this compound + Soyasapogenol B <=> UDP + Soyasapogenol B 3-O-D-glucuronide (R09636, EC 2.4.1.262)
  this compound + D-Man-alpha-(1->3)-D-Glc-beta-(1->4)-D-Glc-alpha-1-diphospho-ditrans,octacis-undecaprenol <=> UDP + D-GlcA-beta-(1->2)-D-Man-alpha-(1->3)-D-Glc-beta-(1->4)-D-Glc-alpha-1-diphospho-ditrans,octacis-undecaprenol (R09732, EC 2.4.1.264)
  this compound + Archaeal dolichyl alpha-D-glucosyl phosphate <=> UDP + Archaeal dolichyl beta-D-glucuronosyl-(1->4)-alpha-D-glucosyl phosphate (R12100, EC 2.4.1.356)

Pathways
  Pentose and glucuronate interconversions (map00040)
  Ascorbate and aldarate metabolism (map00053)
  Amino sugar and nucleotide sugar metabolism (map00520)
  O-Antigen nucleotide sugar biosynthesis (map00541)
  Metabolic pathways (map01100)
  Microbial metabolism in diverse environments (map01120)
  Biosynthesis of cofactors (map01240)
  Biosynthesis of nucleotide sugars (map01250)

Modules
  Glucuronate pathway (uronate pathway) (M00014)
  Ascorbate biosynthesis, animals, glucose-1P => ascorbate (M00129)
  Und-P-alpha-L-Ara4N biosynthesis, UDP-Glc => UDP-L-Ara4FN => Und-P-alpha-L-Ara4N (M00761)
  UDP-GlcA biosynthesis, myo-inositol => GlcA => UDP-GlcA (M00994)
  UDP-Xyl/L-Ara biosynthesis, UDP-Glc => UDP-Xyl => UDP-L-Ala (M00997)
  UDP-GlcA/GalA biosynthesis, UDP-Glc => UDP-GlcA => UDP-GalA (M00999)

Classification
  Nucleotide sugars [br08020.html] > Monosaccharides vs nucleotides

The compound described above: UDP-glucuronate
KEGG compound C00167
Also called: UDPglucuronate; UDP-D-glucuronate; UDP-alpha-D-glucuronate

Comment
  Same as: G10612

Cross-references
  PubChem: 3467
  ChEBI: 17200
  KNApSAcK: C00007238
  PDB-CCD: UGA[PDBj]
  J-GLOBAL: J247.699A
